Relations of Homo sapiens LINC01569 in Comparative Toxicogenomics Database, through Pathway Commons

LINC01569 is affected by N,N-diethyl-m-toluamide [PMID 28991164]; bisphenol A [PMID 31601247]; cisplatin [PMID 27392435]; fipronil [PMID 28991164].